A KEGG ortholog group

Pathways:
Motor proteins (map04814)

Diseases:
Retinitis pigmentosa (H00527)

Functional classification:
KEGG Orthology (KO) > Brite Hierarchies > Protein families: signaling and cellular processes > Cilium and associated proteins
KEGG Orthology (KO) > Brite Hierarchies > Protein families: signaling and cellular processes > Cytoskeleton proteins
Cilium and associated proteins > Primary cilia and associated proteins > Kinesin-2 and associated proteins
Cytoskeleton proteins > Eukaryotic cytoskeleton proteins > Microtubules > Tubulin-binding proteins > Kinesins

Name of this ortholog: kinesin family member 3B
KEGG ortholog K20196
Symbol: KIF3B

Genes in model organisms:
Homo sapiens (human): KIF3B
Mus musculus (house mouse): Kif3b
Drosophila melanogaster (fruit fly): Klp68D
Caenorhabditis elegans (nematode): klp-11
Rattus norvegicus (rat): Kif3b
Danio rerio (zebrafish): kif3b

Cross-references:
GO: 0003777 0120170

References:
Albracht CD et al. Kinesin-2 KIF3AB exhibits novel ATPase characteristics. J Biol Chem 289:27836-48 (2014) doi:10.1074/jbc.M114.583914
